(4Z,7Z,10Z,13Z,16Z)-docosapentaenoyl-CoA (Homo sapiens): relations recorded in Recon X
The pairs below are inferred automatically from reactions and complexes. Any citations are for those, not for the pair itself.

(4Z,7Z,10Z,13Z,16Z)-docosapentaenoyl-CoA is produced from (6Z,9Z,12Z,15Z,18Z)-tetracosapentaenoyl-CoA; coenzyme A(4-) [PMID 15292367].
(4Z,7Z,10Z,13Z,16Z)-docosapentaenoyl-CoA is used to produce (5Z,8Z,11Z,14Z,17Z)-icosapentaenoyl-CoA; ATP(4-) [PMID 15292367]; acetyl-CoA(4-); coenzyme A(4-) [PMID 15292367]; gamma-linolenoyl-CoA(4-); hydrogen peroxide [PMID 17458872, 18536048].
(4Z,7Z,10Z,13Z,16Z)-docosapentaenoyl-CoA reacts with (R)-carnitine; Diphosphate [PMID 15292367]; FAD; adenosine 5'-monophosphate [PMID 15292367]; coenzyme A(4-).